HOXC9 (homeobox C9)
Signalling relations curated in SPIKE. Organism: Homo sapiens.

Upstream: MEN1 activates (+) HOXC9 by transcription regulation [Hughes 2004, PMID 14992727]